Pathway figure: Antiviral mechanism of miR-130c-5p for SHVV infection
Paper: MiR-130c-5p targets the SHVV n gene and upregulates immune cytokines (IL-6, IL-22, IL-1β) to inhibit viral replication. Jin Wei, et al. Front Immunol. 2024;15(NA). PMC11563963, F8

Caption: Antiviral mechanism of miR-130c-5p for SHVV infection. When SHVV invades cells, miR-130c-5p directly targets the viral n-gene to inhibit its replication; miR-130c-5p can activate TLRs and NLRs signaling pathways, mainly by inducing the expression of MyD88 and NLRC3, activating the NF-κB signaling pathway, up-regulating the key immune factors, such as IL-6, IL-22, and IL-1β, and significantly enhancing the host antiviral immune response; SHVV infection can activate the above signaling pathways to participate in the host antiviral immune response
